Organism: Aspergillus oryzae RIB40
Core enzymes: none

Genes, in cluster order
- kojA (AO090113000136; BAE63185.1; 428 aa, -): FAD-linked oxidoreductase KojA
- kojR (AO090113000137; BAE63186.1; 555 aa, +): transcription factor KojR
- kojT (AO090113000138; BAE63187.1; 564 aa, +): major facilitator superfamily transporter KojT

References: PMID 20849972, PMID 21514215, doi:10.1016/j.jbiosc.2011.03.010

The cluster makes kojic acid (FunBGCs FBGC00616).